Ortholog: putative lipoprotein
KEGG ortholog K08985

Genes in model organisms:
- Pseudomonas aeruginosa PAO1: PA1064
